Glycerophospholipid metabolism in Helicobacter pylori (strain HPAG1)

Class: Membrane lipid metabolism

Member: Glycerol-3-phosphate dehydrogenase [NAD(P)+], gene gpsA (HPAG1_0945), UniProt Q1CSR0, EC 1.1.1.94
  dihydroxyacetone phosphate + NADH + H(+) => sn-glycerol 3-phosphate + NAD(+) [RHEA:11092]
  dihydroxyacetone phosphate + NADPH + H(+) => sn-glycerol 3-phosphate + NADP(+) [RHEA:11096]
  Location: Cytoplasm
  Evidence for the pathway: by sequence model
